Lck (LCK proto-oncogene, Src family tyrosine kinase)
Rattus norvegicus, PhosphoSitePlus kinase-substrate dataset

Notation: residue and position, then seven residues on each side, with modifiable residues in lower case

Substrates (3):
- Prkcd (protein kinase C, delta): Y311 TPETVGIyQGFEKKT (in vitro, mouse kinase)
- Sptan1 (spectrin, alpha, non-erythrocytic 1): Y1176 AVQQQEVyGMMPRDE (in vitro, human kinase)
- Trpm8 (transient receptor potential cation channel, subfamily M, member 8): Y1022 FVVFAYFyMVVKKCF (in vivo and in vitro, human kinase)
